# mmu-miR-3470a

Organism: Mus musculus
Source: miRTarBase
Content: experimentally tested microRNA to target interactions; genes are those of the organism named

Weak evidence from HITS-CLIP, PMID 21258322 (37):
Abhd15, Btaf1, Camsap1, Clmn, Cx3cr1, Denr, Dut, Eef2kmt, Fbxl3, Fktn, Ftsj1, Gla, Ky, Lgr5, Limd2, Lrrc14b, Lsm11, Mobp, Mrpl19, Npy1r, Prss43, Rangap1, Rhag, Rint1, Slc17a8,
Slc35g1, Slc7a2, Slx1b, Smyd4, Snx30, Tmem178b, Tmem50a, Tmppe, Ttbk2, Wdr59, Zfp617, Zfp959

Weak evidence from HITS-CLIP, PMID 23142080 (10):
- Ap5m1 (adaptor-related protein complex 5, mu 1 subunit)
- Elmod3 (ELMO/CED-12 domain containing 3)
- Jakmip2 (janus kinase and microtubule interacting protein 2)
- Mfap1a (microfibrillar-associated protein 1A)
- Pax2 (paired box 2)
- Prickle2 (prickle planar cell polarity protein 2)
- Retreg1 (reticulophagy regulator 1)
- Samd4 (sterile alpha motif domain containing 4)
- Srgn (serglycin)
- Ung (uracil DNA glycosylase)

Weak evidence from HITS-CLIP, PMID 23597149 (3):
- Crtc1 (CREB regulated transcription coactivator 1)
- Itih5 (inter-alpha-trypsin inhibitor, heavy chain 5)
- Wbp1l (WW domain binding protein 1 like)

Weak evidence from HITS-CLIP, PMID 25083871 (34):
Acp2, Pof1b, Calm1, Nek7, Fcer2a, Invs, Mettl2, Tmed5, Zfp397, Raph1, Arid4b, Prex2, Il5ra, Lrrc8e, Erich1, Zfyve27, Epg5, Acmsd, Scd2, Nwd1, Cand2, Ptpn7, Csf3r, Zfp459, Med16,
Gad2, Trim39, Myo1e, Tmem170b, Gprc5c, Mob4, Kctd14, Ikbip, Erich5
